A compound

Properties:
Formula: C6H10O4
Exact mass: 146.0579
Mol weight: 146.14

Reactions:
Dihydrophloroglucinol + H2O <=> this compound (R07831, EC 3.7.1.-)
this compound + Acetyl-CoA <=> 3-Hydroxy-5-oxohexanoyl-CoA + Acetate (R07832, EC 2.8.3.8)

Pathways:
Aminobenzoate degradation (map00627)
Microbial metabolism in diverse environments (map01120)

The compound described above: 3-Hydroxy-5-oxohexanoate
KEGG compound C16272

Cross-references:
CAS: 109138-72-9
PubChem: 47205580
NIKKAJI: J2.799.329J
